A drug

[Efficacy]
  Active immunization (hepatitis B)

[Interactions]
  Drug interaction

This drug is Hepatitis B virus vaccine inactivated.
KEGG drug D04432
Also called: Engerix-B (TN)

[Classification]
  Anatomical Therapeutic Chemical (ATC) classification > J ANTIINFECTIVES FOR SYSTEMIC USE > J07 VACCINES > J07B VIRAL VACCINES > J07BC Hepatitis vaccines > J07BC01 Hepatitis B, purified antigen
  New drug approvals in Europe [br08329.html] > European public assessment reports (EPAR) authorised medicine

[Comment]
  ATC code: J07BC01

[Cross-references]
  PubChem: 47206302
